microRNA: hsa-miR-3664-3p
Species: Mus musculus
Database: miRTarBase
Content: experimentally tested microRNA to target interactions; genes are those of the organism named

Weak evidence from HITS-CLIP聽, PMID 24038734 (1):
- Vav3 (vav guanine nucleotide exchange factor 3)
